Aminoglycosides
Sus scrofa, Comparative Toxicogenomics Database, MeSH D000617

Interactions in context:
- [gentamicin C results in decreased expression of and results in decreased activity of SLC5A1 protein] which results in decreased uptake of Aminoglycosides (PMID 15777622)
- SLC5A1 protein results in increased uptake of Aminoglycosides (PMID 15777622)
